MNXR167567: reaction in the MetaNetX namespace

Reaction: NADH (MNXM10) + docosanedioate (MNXM11428) + 2 H(+) (MNXM1) = 22-oxodocosanoate (MNXM6762) + NAD(+) (MNXM8) + H2O (WATER)
Mass and charge balanced.

The same reaction in each source database:
- Rhea 39015: 22-oxodocosanoate + NAD(+) + H2O = docosanedioate + NADH + 2 H(+)
